yersiniabactin synthetase, thioesterase component
KEGG ortholog K05374
Symbol: irp4, ybtT
